Sumoylation regulation of axon arborization enabled by smn1 Drer
GO-CAM causal activity model. Organism: Danio rerio.

Activities:
1. activity of smn1 [PMID 34413305]
   is causally upstream of or within axon arborization [PMID 34413305]

Gene products: smn1